MNXR203991: reaction in the MetaNetX namespace

Reaction: 3-Hydroxycarbamazepine [side 1] = 3-Hydroxycarbamazepine [side 2]
Mass and charge balanced. Transport between compartments.
Compounds:
- 3-Hydroxycarbamazepine (MNXM6810; chebi:80597), C15H12N2O2, charge 0, SMILES NC(=O)N1C2=C(C=CC=C2)C=CC2=C1C=C(O)C=C2

The same reaction in each source database:
- VMH 3OH_CBZte: 3-Hydroxycarbamazepine [cytosol] => 3-Hydroxycarbamazepine [extracellular]
- VMH 3OH_CBZtepp: 3-Hydroxycarbamazepine [cytosol] => 3-Hydroxycarbamazepine [periplasm]
- VMH 3OH_CBZtex: 3-Hydroxycarbamazepine [extracellular] => 3-Hydroxycarbamazepine [periplasm]
